UDP-glucose conversion (P61-PWY)

Organism: Pseudomonas aeruginosa PAO1
Source: PAMDB

Proteins
Inorganic pyrophosphatase (ppa, PA4031); UTP--glucose-1-phosphate uridylyltransferase_ (galU, PA2023); UDP-glucose 4-epimerase (galE, PA1384)

Metabolites
Hydrogen ion; Water; diphosphate; phosphate; UDP-α-D-glucose; UDP-α-D-galactose; α-D-glucopyranose 1-phosphate; UTP